PTPRU
Organism: Homo sapiens
Protein name: Receptor-type tyrosine-protein phosphatase U

Ligands in cell-cell communication lists:
1. GNAI2 (Guanine nucleotide-binding protein G(i) subunit alpha-2): listed by CellTalkDB, Cellinker (via LIANA), EMBRACE (via LIANA), LIANA consensus, LRdb, OmniPath ligrecextra, Ramilowski 2015, iTALK; literature supported; PMID 16298104
2. OMG (Oligodendrocyte-myelin glycoprotein): listed by ConnectomeDB2025, ICELLNET v2; PMID 36178190
3. OSTN (Osteocrin): listed by ConnectomeDB2025, ICELLNET v2; PMID 36178190
4. Glycine: listed by MetaLinksDB; metabolite binding; score 582